# Pyridoxine
KEGG compound C00314
Also called: Pyridoxol

Properties
Formula: C8H11NO3
Exact mass: 169.0739
Mol weight: 169.18

Reactions
Pyridoxine + NADP+ <=> Pyridoxal + NADPH + H+ (R01708, EC 1.1.1.65)
Pyridoxine + Oxygen <=> Pyridoxal + Hydrogen peroxide (R01711, EC 1.1.3.12, 1.4.3.5)
ATP + Pyridoxine <=> ADP + Pyridoxine phosphate (R01909, EC 2.7.1.35)
Pyridoxine + Oxygen <=> Isopyridoxal + Hydrogen peroxide (R01910, EC 1.1.99.9)
Pyridoxine + Orthophosphate <=> Pyridoxine phosphate + H2O (R01911, EC 3.1.3.74)
UDP-glucose + Pyridoxine <=> UDP + 5'-O-beta-D-Glucosylpyridoxine (R01912, EC 2.4.1.160)
Pyridoxine <=> 1-Deoxy-D-xylulose + 4-Hydroxy-L-threonine (R01913)
Glycolaldehyde + 2-Oxobutanoate + Alanine <=> Pyridoxine (R05840)
Pyridoxine + Acceptor <=> Isopyridoxal + Reduced acceptor (R07154, EC 1.1.99.9)

Pathways
Vitamin B6 metabolism (map00750)
Metabolic pathways (map01100)
Microbial metabolism in diverse environments (map01120)
Biosynthesis of cofactors (map01240)

Classification
Compounds with biological roles > Vitamins and cofactors > Vitamins > Water-soluble vitamins

Comment
Same as: D08454

Cross-references
CAS: 65-23-6
PubChem: 3608
KNApSAcK: C00001551
PDB-CCD: UEG[PDBj]
NIKKAJI: J2.356F
